Pathway: polypeptide chain elongation
Organism: Nocardioides sp. (strain ATCC BAA-499 / JS614)

Class: Protein biosynthesis

Member: Elongation factor P, gene efp (Noca_2417), UniProt A1SJD7
  Location: Cytoplasm
  Function: Involved in peptide bond synthesis. Stimulates efficient translation and peptide-bond synthesis on native or reconstituted 70S ribosomes in vitro. Probably functions indirectly by altering the affinity of the ribosome for aminoacyl-tRNA, thus increasing their reactivity as acceptors for peptidyl transferase.
  Evidence for the pathway: by sequence model
